Congenital insensitivity to pain
KEGG disease H00774
Category: Nervous system disease

Congenital insensitivity to pain (CIP) is condition affecting pain sensation and olfaction. A loss-of-function of the SCN9A, the gene encoding Nav1.7, can produce CIP. Patients with Nav1.7-related CIP present with a history of not ever experiencing any pain even after burns, bone fractures, lip- and tongue-biting, and they do not experience visceral pain. Additionally, patients with Nav1.7-related CIP do not show apparent sympathetic dysfunction and have a normal axon reflex response to histamine. Homozygous and compound null mutations in SCN9A are predicted to truncate the channel protein, resulting in loss-of-function mutations in Nav1.7 and the complete loss of Nav1.7 current in all of the neurons in which this channel is expressed. Marsili syndrome(MARSIS) is an autosomal dominant congenital insensitivity to pain, caused by mutations in ZFHX2 gene.

## Genes
  (CIP) SCN9A (sodium voltage-gated channel alpha subunit 9)
  (MARSIS) ZFHX2 (zinc finger homeobox 2)

## Subgroups
  Marsili syndrome

## Classification
  Human diseases in ICD-11 classification > 08 Diseases of the nervous system > Disorders of nerve root, plexus or peripheral nerves > Hereditary neuropathy > 8C21  Hereditary sensory or autonomic neuropathy

## Cross-references
  ICD-11: 8C21.3
  MeSH: D000699
  OMIM: 243000 147430

## References
  Catterall WA et al. Inherited neuronal ion channelopathies: new windows on complex neurological diseases. J Neurosci 28:11768-77 (2008) doi:10.1523/JNEUROSCI.3901-08.2008
  Dib-Hajj SD et al. Genetics and molecular pathophysiology of Na(v)1.7-related pain syndromes. Adv Genet 63:85-110 (2008) doi:10.1016/S0065-2660(08)01004-3
  Fischer TZ and Waxman SG. Familial pain syndromes from mutations of the NaV1.7 sodium channel. Ann N Y Acad Sci 1184:196-207 (2010) doi:10.1111/j.1749-6632.2009.05110.x
  Habib AM et al. A novel human pain insensitivity disorder caused by a point mutation in ZFHX2. Brain 141:365-376 (2018) PMID:29253101 [MARSIS]
